DPEP2
Organism: Homo sapiens

Complexes listed under this subunit:
LeukotrieneE4_byDPEP2: DPEP2 [CellChatDB, CellPhoneDB]